FUN30 (SGD:S000000017)
GO-CAM causal activity model. Organism: Saccharomyces cerevisiae S288C.

Annotated activities:
- FUN30 has ATP-dependent chromatin remodeler activity; occurs in chromatin; part of meiotic DNA double-strand break processing (part of double-strand break repair involved in meiotic recombination) [direct assay, genetic interaction, mutant phenotype: PMID 39613969]
- FUN30 has ATP-dependent chromatin remodeler activity [direct assay, mutant phenotype: PMID 19956593, PMID 20075079, PMID 23779104]
- FUN30 has DNA binding [direct assay: PMID 20075079]
- FUN30 has chromatin binding [direct assay: PMID 20075079]
- FUN30 acts in negative regulation of transcription by RNA polymerase II [mutant phenotype: PMID 23779104]
- FUN30 acts in subtelomeric heterochromatin formation [mutant phenotype: PMID 19956593]
- FUN30 acts in silent mating-type cassette heterochromatin formation [mutant phenotype: PMID 19956593]
- FUN30 acts in chromosome localization (part of DNA double-strand break processing; input site of double-strand break; ends in nuclear periphery) [mutant phenotype: PMID 41630098]
- FUN30 acts in rDNA heterochromatin formation [mutant phenotype: PMID 19956593]
- FUN30 acts in chromatin remodeling [mutant phenotype: PMID 20075079, PMID 23779104]
- FUN30 acts in positive regulation of RNA splicing [mutant phenotype: PMID 32234239]
- FUN30 acts in heterochromatin formation [mutant phenotype: PMID 21388962]
- FUN30 acts in DNA double-strand break processing [mutant phenotype: PMID 22960743, PMID 22960744]
Other statements:
- FUN30 (located in chromosome, centromeric region) [direct assay: PMID 23028372]
- FUN30 (located in mating-type region heterochromatin) [direct assay: PMID 19956593]
- FUN30 (located in mitochondrion) [high throughput direct assay: PMID 14576278]
- FUN30 (located in mitochondrion) [high throughput direct assay: PMID 16823961]
- FUN30 (located in nucleus) [high throughput direct assay: PMID 14562095]
- FUN30 (located in nucleus) [high throughput direct assay: PMID 22842922]